Ret (MGI:MGI:97902)
GO-CAM causal activity model. Organism: Mus musculus, Vertebrata.

Annotated activities:
- Ret acts causally upstream of or within not regulation of peptidyl-serine phosphorylation of STAT protein [PMID 23872421]
- Ret acts causally upstream of or within positive regulation of cell size (occurs in dorsal root ganglion) [PMID 17553423]
- Ret acts causally upstream of or within cell surface receptor protein tyrosine kinase signaling pathway [PMID 9576965]
- Ret acts causally upstream of or within neuron differentiation (occurs in dorsal root ganglion) [PMID 17553423]
- Ret acts causally upstream of or within nervous system development (results in development of autonomic ganglion) [PMID 11069590]
- Ret acts causally upstream of or within neural crest cell migration (occurs in esophagus; results in movement of migratory neural crest cell) [PMID 15242795]
- Ret acts causally upstream of or within positive regulation of gene expression [PMID 22897442]
- Ret acts causally upstream of or within regulation of axonogenesis [PMID 17553423]
- Ret acts causally upstream of or within embryonic epithelial tube formation [PMID 15569713]
- Ret acts causally upstream of or within ureter maturation [PMID 21521737]
- Ret acts causally upstream of or within enteric nervous system development [PMID 9834195]
- Ret acts causally upstream of or within positive regulation of peptidyl-serine phosphorylation of STAT protein (occurs in neuroblast (sensu Vertebrata)) [PMID 23872421]
- Ret acts causally upstream of or within MAPK cascade [PMID 15569713]
- Ret acts causally upstream of or within neuron maturation (occurs in inferior cervical ganglion; results in maturation of cholinergic neuron) [PMID 15233745]
- Ret acts causally upstream of or within positive regulation of receptor signaling pathway via STAT (input PR:000045779) [PMID 23872421]
- Ret acts causally upstream of or within anatomical structure morphogenesis [PMID 11731455]
- Ret acts causally upstream of or within ureteric bud development [PMID 12195422]
- Ret has protein binding; input Gfra3 [PMID 9452475]
- Ret has protein binding; input Shank3 [PMID 15569713]
- Ret has transmembrane receptor protein tyrosine kinase activity [PMID 11731455]
Other statements:
- Ret (part of signaling receptor complex) [PMID 23382219]